Pathway figure: Chromatin accessibility is associated with the changed expression of miRNAs that target members of the Hippo pathway during myoblast differentiation
Paper: Chromatin accessibility is associated with the changed expression of miRNAs that target members of the Hippo pathway during myoblast differentiation. Huanhuan Zhou, et al. Cell Death Dis. 2020 Feb;11(2):148. PMC7039994, Fig. 7
Possible Homo sapiens genes, matched automatically to the figure's text: FGF10, ADCY6, ADCY3, ADORA2A, FGFR2, GNA12, GNAS, GRB2, RASA2, RAPGEF3, SOS1, PRKACA, RAP1B, RRAS2, RAF1, BRAF, MAP2K2, DUSP9, DUSP8, DUSP3

Caption: Orange red and light red indicate upregulation on day 4 compared with day 0 (orange red, log2FC > 1; light red, 0 < log2FC < 1), whereas blue and light blue indicate downregulation over this same period (blue, log2FC < −1; light blue, −1 < log2FC < 0).
